quercetagetin 7-O-glucoside (cpd33723) in ModelSEED biochemistry

formula C21H19O13, charge -1, mass 479.373; SMILES O=c1c(O)c(-c2ccc(O)c(O)c2)oc2cc(O[C@@H]3O[C@H](CO)[C@@H](O)[C@H](O)[C@H]3O)c(O)c([O-])c12; InChIKey IDTDRZPBDLMCLB-HSOQPIRZSA-M

Synonyms: quercetagritin

MetaCyc CPD-14908

Formed in:
- UDP-glucose + Quercetagetin <=> UDP + quercetagetin 7-O-glucoside (rxn48295)
Consumed in:
- S-Adenosyl-L-methionine + quercetagetin 7-O-glucoside <=> S-Adenosyl-homocysteine + H+ + 2-(3,4-dihydroxyphenyl)-3,5-dihydroxy-6-methoxy-4-oxo-4H-chromen-7-yl beta-D-glucopyranoside (rxn48216)